Organism: Pseudomonas aeruginosa PAO1
Location: Cytoplasmic
General function: DNA integration, cellular response to zinc ion, DNA recombination, cell cycle, chromosome segregation
Specific function: site-specific recombinase activity, DNA binding

Protein: site-specific recombinase Sss site-specific recombinase XerC (sss, PA5280); also called xerC